Text mining of the figure suggests these Homo sapiens genes: DLL1, NOTCH2, NOTCH1, NOTCH3, CTNNB1, DKK1, SOST

Caption: Notch signaling in bone tissue development. Notch signaling has dual effects on osteogenesis and osteoclastogenesis. Notch signaling activation not only enhances osteogenic differentiation and the bone mineralization process, but also inhibits the osteogenesis by suppressing Wnt/β-catenin signaling. Meanwhile, Notch signaling inhibitor N-[N-(3,5-difluorophenacetyl)-L-alanyl]-S-phenylglycine t-butyl ester (DAPT) can enhance the osteogenesis process. Furthermore, Notch activation in osteocytes can suppress bone resorption and increase bone volume by reducing sclerostin (Sost) and dickkopf WNT signaling pathway inhibitor 1 (Dkk1), as well as up-regulation of Wnt signaling. Notch1–3 deficiency directly promotes osteoclastic differentiation, and Notch1 deficiency can promote this process indirectly by decreasing the osteoprotegerin (OPG) and receptor activator of nuclear factor κB ligand (RANKL) ratio. The Notch1/Jagged1 axis suppresses osteoclastogenesis, whereas the Notch2/Delta-like (Dll) 1 axis has the opposite effect. Notch activation has a negative effect of osteoclast formation by strongly inhibiting the macrophage colony-stimulating factor (M-CSF).
Paper: Notch Signaling in Osteogenesis, Osteoclastogenesis, and Angiogenesis. Zhengliang Luo, et al. Am J Pathol. 2019 Aug;189(8):1495-1500. PMC6699068, F1
Pathway figure: Notch signaling in bone tissue development
